Pathway figure: ChREBP, but not LXRs, is required for the induction of glucose-regulated genes in mouse liver
Paper: ChREBP, but not LXRs, is required for the induction of glucose-regulated genes in mouse liver. Pierre-Damien Denechaud, et al. J Clin Invest. 2008 Mar 3;118(3):956-964. PMC2248330, Figure 5
Possible Homo sapiens genes, matched automatically to the figure's text: PPAT, ACACA, FAS, SREBF1, MLXIPL, ACACB

Caption: The glucose-mediated activation (Ser196 dephosphorylation and nuclear translocation) of ChREBP is required for the transcriptional induction of L-PK and ACC. FAS gene expression is synergistically regulated by ChREBP, LXR, and SREBP-1c. SCD1 and GPAT are under the transcriptional control of SREBP-1c and/or LXRs. While LXRs play a central role in insulin signaling through the transcriptional control of SREBP-1c, we could not find any evidence for direct involvement of LXRs in the glucose signaling pathway through ChREBP activation.
